Firemaster 550
Rattus norvegicus, Comparative Toxicogenomics Database, MeSH C000591741

Firemaster 550 results in decreased expression of protein:
- Esr1 (PMID 39241866)

Effects on cell and tissue processes:
- Firemaster 550 affects axonogenesis, in Lateral Ventricles, Dopaminergic Neurons, Axons (PMID 36562574)
- [Flame Retardants results in increased abundance of Firemaster 550] which results in decreased bone development, in Femur (PMID 37577032)
- [Flame Retardants results in increased abundance of Firemaster 550] which results in decreased bone trabecula formation, in Femur (PMID 37577032)
- Firemaster 550 results in decreased midbrain morphogenesis, in Ventral Tegmental Area (PMID 36562574)
- Firemaster 550 results in decreased midbrain morphogenesis, in Substantia Nigra (PMID 36562574)
